MNXR120187: reaction in the MetaNetX namespace

Reaction: acetyl-CoA + 9Z-Tetradecen-1-ol = CoA + 9Z-Tetradecenyl acetate
Mass and charge balanced.
Compounds:
- acetyl-CoA (MNXM1104266; chebi:57288), C23H34N7O17P3S, charge -4, SMILES CC(=O)SCCNC(=O)CCNC(=O)[C@H](O)C(C)(C)COP(=O)([O-])OP(=O)([O-])OC[C@H]1O[C@@H](N2C=NC3=C2N=CN=C3N)[C@H](O)[C@@H]1OP(=O)([O-])[O-]
- 9Z-Tetradecen-1-ol (MNXM24053; chebi:186022), C14H28O, charge 0, SMILES CCCC/C=C\CCCCCCCCO
- CoA (MNXM727276; chebi:57287), C21H32N7O16P3S, charge -4, SMILES CC(C)(COP(=O)([O-])OP(=O)([O-])OC[C@H]1O[C@@H](N2C=NC3=C2N=CN=C3N)[C@H](O)[C@@H]1OP(=O)([O-])[O-])[C@@H](O)C(=O)NCCC(=O)NCCS
- 9Z-Tetradecenyl acetate (MNXM99804; chebi:179803), C16H30O2, charge 0, SMILES CCCC/C=C\CCCCCCCCOC(C)=O
EC numbers: 2.3.1

The same reaction in each source database:
- MetaCyc RXN-16554: (9Z)-tetradecenol + acetyl-CoA => (9Z)-tetradecen-1-yl acetate + coenzyme A
- ModelSEED rxn41258: Acetyl-CoA + (9Z)-tetradecenol = CoA + (9Z)-tetradecen-1-yl acetate
